# N1-(3,4-Dihydroxybenzoyl)-N8,N'8-citryl-bis(spermidine) + 3,4-Dihydroxybenzoyl-[aryl-carrier protein] <=> Petrobactin + Aryl-carrier protein
KEGG reaction R12601

[Equation]
N1-(3,4-Dihydroxybenzoyl)-N8,N'8-citryl-bis(spermidine) + 3,4-Dihydroxybenzoyl-[aryl-carrier protein] <=> Petrobactin + Aryl-carrier protein

[Compounds]
- Aryl-carrier protein (C20665, HSR)
- 3,4-Dihydroxybenzoyl-[aryl-carrier protein] (C20883, C7H5O3SR)
- N1-(3,4-Dihydroxybenzoyl)-N8,N'8-citryl-bis(spermidine) (C22069, C27H46N6O8)
- Petrobactin (C22273, C34H50N6O11)

[Pathways]
- Biosynthesis of various siderophores (map00975)
- Metabolic pathways (map01100)
- Biosynthesis of secondary metabolites (map01110)

[Modules]
- Petrobactin biosynthesis, spermidine => petrobactin (M01060)

[Orthologs]
- petrobactin synthase (asbE, K24112)

[Cross-references]
- RHEA: 63823

[References]
- Oves-Costales D et al. Petrobactin biosynthesis: AsbB catalyzes condensation of spermidine with N8-citryl-spermidine and its N1-(3,4-dihydroxybenzoyl) derivative. Chem Commun (Camb) 4034-6 (2008) PMID:18758617
